Cbln2 (MGI:MGI:88282)
GO-CAM causal activity model. Organism: Mus musculus.

Annotated activities:
- Cbln2 acts causally upstream of or within positive regulation of synapse assembly [PMID 21356198]
- Cbln2 has protein binding; input Cbln1 [PMID 17331201]
- Cbln2 has protein binding; input Nrxn1 [PMID 21356198]
- Cbln2 has protein binding; input Nrxn2 [PMID 21356198]
- Cbln2 has protein binding; input Cbln4 [PMID 17331201]
- Cbln2 has protein binding; input Cbln3 [PMID 17331201]
Other statements:
- Cbln2 (located in extracellular region) [PMID 17331201]